Biosynthesis of furaquinocin D in Streptomyces sp. KO-3988

Organism: Streptomyces sp. KO-3988 (NCBI taxon 285219)
Biosynthetic class: terpene; PKS, Type III
Locus: AB212624.1, positions 1-27448. Evidence linking the locus to the compound: Heterologous expression [doi:10.1039/d4sc08319a]
Annotation: completeness complete, quality questionable.

Compounds
furaquinocin D: C22H26O6, 386.1729 Da; SMILES C[C@@H]1[C@](C2=C(C=C3C(=C2O1)C(=O)C(=C(C3=O)OC)C)O)(C)[C@@H](CC=C(C)C)O; bioactivity: Cytotoxicity; structure evidence: Mass spectrometry [doi:10.1128/jb.188.4.1236-1244.2006]; Other (Heterologous expression) [doi:10.1039/d4sc08319a]; database ids npatlas:NPA012169

Genes, in cluster order
pks (BAE78969.1; 356 aa, + strand): Probable Type III PKS. predicted role: biosynthetic; domains Chal_sti_synt_N, Chal_sti_synt_C
BAE78970.1 (195 aa, + strand): hypothetical protein
BAE78971.1 (388 aa, + strand): hypothetical protein. predicted role: biosynthetic, additional; domains DegT_DnrJ_EryC1, Aminotran_1_2
BAE78972.1 (331 aa, + strand): Probable methyltransferase. predicted role: biosynthetic, additional
BAE78973.1 (528 aa, + strand): fatty-acid-CoA ligase homolog. predicted role: biosynthetic, additional; domain order AMP-binding
BAE78974.1 (378 aa, + strand): Probable methyltransferase. predicted role: biosynthetic, additional
BAE78975.1 (307 aa, + strand): cloQ homologue. predicted role: biosynthetic; domains orf2_PTase
p450 (BAE78976.1; 434 aa, + strand): P450. predicted role: biosynthetic, additional; domains p450
BAE78977.1 (335 aa, + strand): mevalonate kinase
BAE78978.1 (309 aa, + strand): mevalonate diphosphate decarboxylase
BAE78979.1 (379 aa, + strand): phosphomevalonate kinase
BAE78980.1 (363 aa, + strand): Type II isopentenyl diphosphate isomerase
BAE78981.1 (352 aa, + strand): 3-hydroxy-3-methylglutaryl-CoA reductase
BAE78982.1 (391 aa, + strand): 3-hydroxy-3-methylglutaryl-CoA synthase. predicted role: biosynthetic; domains Chal_sti_synt_N
BAE78983.1 (324 aa, + strand): putative 3-oxoacyl-[acyl-carrier-protein]. predicted role: biosynthetic, additional; domains fabH
BAE78984.1 (682 aa, + strand): hypothetical protein
BAE78985.1 (484 aa, + strand): 3-carboxy-cis,cis-muconate cycloisomerase homologue. predicted role: biosynthetic, additional
BAE78986.1 (209 aa, - strand): ovmZ homologue
BAE78987.1 (352 aa, + strand): Probable geranyl diphosphate synthase. predicted role: biosynthetic; domains NapT7
BAE78988.1 (282 aa, + strand): Probable short-chain Z-isoprenyl diphosphate synthase
BAE78989.1 (398 aa, + strand): Probable methyltransferase. predicted role: biosynthetic, additional
BAE78990.1 (343 aa, - strand): Putative transcriptional regulator. predicted role: regulatory
BAE78991.1 (343 aa, - strand): Putative transcriptional regulator. predicted role: regulatory

References: doi:10.1039/d4sc08319a, doi:10.1128/jb.188.4.1236-1244.2006, doi:10.7164/antibiotics.44.390